MNXR122615: reaction in the MetaNetX namespace

Reaction: rotenone (MNXM1140728) + a reduced two electron carrier (MNXM36) + O2 (MNXM735438) = Amorphigenin (MNXM740683) + Acceptor (MNXM8975) + H2O (WATER)
Not balanced or not checked.
Compounds:
- rotenone (MNXM1140728; chebi:28201), C23H22O6, charge 0, SMILES C=C(C)[C@H]1CC2=C(C=CC3=C2O[C@@H]2COC4=C(C=C(OC)C(OC)=C4)[C@@H]2C3=O)O1
- a reduced two electron carrier (MNXM36; metacycM:Donor-H2), H4*, charge 0, SMILES [H][*]([H])([H])[H]
- O2 (MNXM735438; chebi:15379), O2, charge 0, SMILES O=O
- Amorphigenin (MNXM740683; chebi:183897), C23H22O7, charge 0, SMILES C=C(CO)[C@H]1CC2=C3O[C@@H]4COC5=C(C=C(OC)C(OC)=C5)[C@@H]4C(=O)C3=CC=C2O1
- Acceptor (MNXM8975; keggC:C00028)
- H2O (WATER; mnx:WATER), H2O, charge 0, SMILES [H]O[H]
EC numbers: 1.14.99

The same reaction in each source database:
- MetaCyc RXN-9062: rotenone + dioxygen + a reduced two electron carrier => amorphigenin + H2O + an oxidized electron carrier
- ModelSEED rxn45513: O2 + Rotenone + Donor-H2 = H2O + Acceptor + 3'-hydroxyrotenone
